Text mining of the figure suggests these Homo sapiens genes: PAH

Caption: The PAH sensing and signaling pathway in CycloclasticusPahS is the receptor sensor of PAHs in the outer membrane. When PAHs are absent in the environment, PahS forms a two-component complex with PahP with high affinity. They constitute a cell surface sensory system (CSS) with a specialized two-component system (TCS). In the presence of PAHs, the system is activated by PAH binding to PahS. The signaling PAH molecule is transported through PahS to PahP, which then detaches from PahS, transverses the periplasm and binds tightly to PahK that is embedded in the inner membrane and triggers further signal transduction into the cytoplasm via PahR. PahR modulates multiple processes, including chemotaxis, PAH uptake, second-message-signaling pathways, etc.
Paper: Bacterial cell sensing and signaling pathway for external polycyclic aromatic hydrocarbons (PAHs). Wanpeng Wang, et al. iScience. 2023 Oct 20;26(10):107912. PMC10570129, F7
Pathway figure: PAH sensing and signaling pathway in CycloclasticusPahS is the receptor sensor of PAHs in the outer membrane
